riboflavin synthase (EC 2.5.1.9): catalytic mechanism

Riboflavin (vitamin B2) serves as a precursor of flavocoenzymes, which have essential roles as redox cofactors in all organisms. The final step in the biosynthesis of the vitamin is catalysed by the enzyme riboflavin synthase. This unusual reaction involves the dismutation of 6,7-dimethyl-8-ribityllumazine. A 4-carbon unit is transferred between two of the identical substrates to form riboflavin and 5-amino-6-ribitylamino-2,4(1H,3H)-pyrimidinedione involving the cleavage of two C-N bonds and the formation of two C-C bonds by the transfer of a 4-carbon moiety. The three active sites of the trimer lie between pairs of monomers, although only one active site can be formed and catalytically competent at any one time. The homotrimer is non-existent in humans and is an attractive target for antimicrobial agents.
Reference protein: Riboflavin synthase, rib5 (Q9Y7P0) of Schizosaccharomyces pombe (strain 972 / ATCC 24843) (Fission yeast)
Reaction: 2 6,7-dimethyl-8-(1-D-ribityl)lumazine(1-) (CHEBI:58201) + hydron (CHEBI:15378) => 5-amino-6-(D-ribitylamino)uracil (CHEBI:15934) + riboflavin(1-) (CHEBI:57986)

Mechanism proposal 1 (rating 3 of 3): This mechanism is not yet fully characterised, and the roles of the various amino acid residues are still very putative. In this proposal, His102 deprotonates the 7 position methyl group of the first substrate molecule in an initial activation step. Cys48 initiates a nucleophilic attack on the second substrate in an addition reaction with the concomitant deprotonation of solvent water. (The nucleophile could be a hydroxide formed from water.) The oxyanion of the first activated substrate collapses, initiating a nucleophilic attack on the second activate substrate with concomitant deprotonation of His102. His102 deprotonates the intermediate, initiating a double bond rearrangement, re-forming the oxyanion. The intermediate tautomerises, in two steps. Water deprotonates the amine with concomitant double bond rearrangement which initiates a nucleophilic attack on the carbon to which the Cys48 is covalently attached in a substitution reaction. The oxyanion collapses, initiating double bond rearrangement that results in the cleavage of the C-N bond in an intramolecular elimination with concomitant deprotonation of His102. Cys48 deprotonates the ring CH2 group, initiating an elimination reaction, which liberates the reaction products with concomitant deprotonation of Cys48. The role of individual amino acids is still putative.
Step 1. His102 deprotonates the 7 position methyl group of the first substrate molecule in an initial activation step.
Step 2. Cys48 initiates a nucleophilic attack on the second substrate in an addition reaction with the concomitant deprotonation of solvent water.
Step 3. The oxyanion of the first activated substrate collapses, initiating a nucleophilic attack on the second activate substrate with concomitant deprotonation of His102.
Step 4. His102 deprotonates the intermediate, initiating a double bond rearrangement, re-forming the oxyanion.
Step 5. The intermediate tautomerises.
Step 6. Water deprotonates the amine with concomitant double bond rearrangement which initiates a nucleophilic attack on the carbon to which the Cys48 is covalently attached in a substitution reaction.
Step 7. The oxyanion collapses, initiating double bond rearrangement that results in the cleavage of the C-N bond in an intramolecular elimination with concomitant deprotonation of His102.
Step 8. Cys48 deprotonates the ring CH2 group, initiating an elimination reaction, which liberates the reaction products.
Step 9. This step probably occurs in a concerted manner with step 8 (shown separately for clarity). The riboflavin product deprotonates Cys48 to regenerate the active site and produce the final product.
Chemical components: bimolecular nucleophilic addition, cyclisation, enzyme-substrate complex formation, intermediate terminated, bimolecular elimination, overall product formed, native state of enzyme regenerated, enzyme-substrate complex cleavage, tautomerisation (not keto-enol), decyclisation, overall reactant used, intramolecular rearrangement, intermediate formation, proton transfer, intramolecular elimination, intramolecular nucleophilic substitution
References: Biosynthesis of flavocoenzymes (PMID:16010344); Examination of a reaction intermediate in the active site of riboflavin synthase (PMID:12877878); Pre-steady-state kinetic analysis of riboflavin synthase using a pentacyclic reaction intermediate as substrate (PMID:15843156); Crystal Structure of Riboflavin Synthase (PMID:11377200); The solution structure of the N-terminal domain of riboflavin synthase (PMID:11399071); Riboflavin Synthase of Escherichia coli. EFFECT OF SINGLE AMINO ACID SUBSTITUTIONS ON REACTION RATE AND LIGAND BINDING PROPERTIES (PMID:11278450); Riboflavin synthase of Schizosaccharomyces pombe. Protein dynamics revealed by 19F NMR protein perturbation experiments. (PMID:14690539); Mechanistic Insights on Riboflavin Synthase Inspired by Selective Binding of the 6,7-Dimethyl-8-ribityllumazine Exomethylene Anion (PMID:20143812)

Catalytic residues:
- Phe2 (Phe2 in PDB 1kzl chain A, CATH 2.40.30.20): electrostatic stabiliser, enhance reactivity, increase acidity, increase nucleophilicity
- Ser41 (Ser41 in PDB 1kzl chain A, CATH 2.40.30.20): electrostatic stabiliser, hydrogen bond donor, increase acidity, increase basicity, increase nucleophilicity
- Cys48 (Cys48 in PDB 1kzl chain A, CATH 2.40.30.20): activator, covalently attached, hydrogen bond acceptor, hydrogen bond donor, increase electrophilicity, nucleofuge, nucleophile, proton acceptor, proton donor
- Thr50 (Thr50 in PDB 1kzl chain A, CATH 2.40.30.20): electrostatic stabiliser, hydrogen bond donor, increase acidity, increase basicity
- His102 (His102 in PDB 1kzl chain A, CATH 2.40.30.20): hydrogen bond acceptor, hydrogen bond donor, proton acceptor, proton donor
- Thr148 (Thr148 in PDB 1kzl chain A, CATH 2.40.30.20): electrostatic stabiliser, hydrogen bond acceptor, increase acidity, increase basicity
- Ala64 (Ala64 in PDB 1kzl chain A, CATH 2.40.30.20), main-N: electrostatic stabiliser, hydrogen bond donor
